Organism: Hahella chejuensis KCTC 2396
Source: RegPrecise 3
Regulator type: Transcription factor
Size: 2 genes in 1 operons
Method: comparative genomics reconstruction; positions are relative to the first gene's start codon

Regulated operons:
Operon yjiS-PF01810
  Site: TACAGAT-(18)-AACAGAA-(13)-ATCTGTT-(24)-ATCTGTA at -193 (score 16.2)
  yjiS (HCH_00191): hypothetical protein
  PF01810 (HCH_00192): Transporter, LysE family

Regulon: YjiR regulon
Biological process: Metabolite transport
Regulator family: GntR/MocR
Regulator locus tag: HCH_00190
Regulog: YjiR - Oceanospirillales/Alteromonadales
